Reaction: alpha-lactose (MNXM1104434) + Protein N(pi)-phospho-L-histidine (MNXM90093) = lactose 6-phosphate (MNXM1106813) + 2 H(+) (MNXM1) + Protein histidine (MNXM3704)
Mass and charge balanced.
Compounds:
- alpha-lactose (MNXM1104434; chebi:36219), C12H22O11, charge 0, SMILES OC[C@H]1O[C@@H](O[C@H]2[C@H](O)[C@@H](O)[C@@H](O)O[C@@H]2CO)[C@H](O)[C@@H](O)[C@H]1O
- Protein N(pi)-phospho-L-histidine (MNXM90093; keggC:C04261), C7H9N4O5P*2, charge 0, SMILES [*]NC(=O)[C@H](CC1=CN=CN1P(=O)(O)O)NC([*])=O
- lactose 6-phosphate (MNXM1106813; chebi:79080), C12H21O14P, charge -2, SMILES O=P([O-])([O-])OC[C@H]1O[C@@H](O[C@H]2[C@H](O)[C@@H](O)C(O)O[C@@H]2CO)[C@H](O)[C@@H](O)[C@H]1O
- H(+) (MNXM1; mnx:PROTON), H, charge 1, SMILES [H+]
- Protein histidine (MNXM3704; keggC:C00615), C7H8N4O2*2, charge 0, SMILES [*]NC(=O)[C@H](CC1=CNC=N1)NC([*])=O

The same reaction in each source database:
- ModelSEED: LACT + Protein N-pros-phosphohistidine = Lactose-6-phosphate + Protein histidine

Names: Protein-N(pai)-phosphohistidine:sugar N(pai)-phosphotransferase; R04393; protein-N(pi)-phosphohistidine:lactose 6-phosphotransferase
EC numbers: 2.7.1.69 (Transferred entry: 2.7.1.191, 2.7.1.192, 2.7.1.193, 2.7.1.194, 2.7.1.195, 2.7.1.196, 2.7.1.197, 2.7.1.198, 2.7.1.199, 2.7.1.200, 2.7.1.201, 2.7.1.202, 2.7.1.203, 2.7.1.204, 2.7.1.205, 2.7.1.206, 2.7.1.207 and 2.7.1.208)
Source identifiers: ModelSEED rxn06677
MetaNetX MNXR189970
